MMP signalling
Organism: Homo sapiens
Source: CellChatDB v2

Ligand -> receptor pairs (+ joins subunits):
- MMP2 -> MMP14+ITGAV+ITGB3 (cell-cell contact; PMID 29986882)

Ligand-side genes: MMP2 (72 kDa type IV collagenase)
Receptor genes: ITGAV (Integrin alpha-V); ITGB3 (Integrin beta-3); MMP14 (Matrix metalloproteinase-14)